# PF-06263276
Type: synthetic organic

Targets:
- Janus kinase 1 [JAK1] (inhibitor, inhibition, family selective; pIC50 8.7; human; PMID 27983835)
- Janus kinase 2 [JAK2] (inhibitor, inhibition, family selective; pIC50 7.6; human; PMID 27983835)
- Janus kinase 3 [JAK3] (inhibitor, inhibition; pIC50 7.2; human; PMID 27983835)
- tyrosine kinase 2 [TYK2] (inhibitor, inhibition, family selective; pIC50 7.5; human; PMID 27983835)